Curated chemical-gene interactions, Comparative Toxicogenomics Database
Organism: Rattus norvegicus

Effects on cell and tissue processes:
- the compound inhibits the reaction [Glutamic Acid results in increased cell death], in PC12 Cells (PMID 25551766)

Compound: Bupleurum root extract (MeSH C051274)
